Pathway: biotin biosynthesis
Organism: Neisseria gonorrhoeae (strain ATCC 700825 / FA 1090)

Class: Cofactor biosynthesis

Member: Putative 8-amino-7-oxononanoate synthase, gene bioF (NGO_1483), UniProt Q5F6R6, EC 2.3.1.47
  6-carboxyhexanoyl-[ACP] + L-alanine + H(+) = (8S)-8-amino-7-oxononanoate + holo-[ACP] + CO2 [RHEA:42288]
  Cofactors: pyridoxal 5'-phosphate
  Function: Catalyzes the decarboxylative condensation of pimeloyl-[acyl-carrier protein] and L-alanine to produce 8-amino-7-oxononanoate (AON), [acyl-carrier protein], and carbon dioxide.
Member: Pimeloyl-[acyl-carrier protein] methyl ester esterase, gene bioH (NGO_1725), UniProt Q5F641, EC 3.1.1.85
  6-carboxyhexanoyl-[ACP] methyl ester + H2O = 6-carboxyhexanoyl-[ACP] + methanol + H(+) [RHEA:42700]
  Location: Cytoplasm
  Function: The physiological role of BioH is to remove the methyl group introduced by BioC when the pimeloyl moiety is complete. It allows to synthesize pimeloyl-ACP via the fatty acid synthetic pathway through the hydrolysis of the ester bonds of pimeloyl-ACP esters.
  Evidence for the pathway: by sequence model

Sub-pathway: biotin from 7,8-diaminononanoate
Step 1 of 2: ATP-dependent dethiobiotin synthetase BioD, gene bioD (NGO_0309), UniProt Q5F9T1, EC 6.3.3.3
  (7R,8S)-7,8-diammoniononanoate + CO2 + ATP = (4R,5S)-dethiobiotin + ADP + phosphate + 3 H(+) [RHEA:15805]
  Cofactors: Mg(2+)
  Location: Cytoplasm
  Function: Catalyzes a mechanistically unusual reaction, the ATP-dependent insertion of CO2 between the N7 and N8 nitrogen atoms of 7,8-diaminopelargonic acid (DAPA, also called 7,8-diammoniononanoate) to form a ureido ring.
  Evidence for the pathway: by sequence model
Step 2 of 2: Biotin synthase, gene bioB (NGO_0813), UniProt Q5F8G2, EC 2.8.1.6
  (4R,5S)-dethiobiotin + (sulfur carrier)-SH + 2 reduced [2Fe-2S]-[ferredoxin] + 2 S-adenosyl-L-methionine = (sulfur carrier)-H + biotin + 2 5'-deoxyadenosine + 2 L-methionine + 2 oxidized [2Fe-2S]-[ferredoxin] [RHEA:22060]
  Cofactors: [4Fe-4S] cluster, [2Fe-2S] cluster
  Function: Catalyzes the conversion of dethiobiotin (DTB) to biotin by the insertion of a sulfur atom into dethiobiotin via a radical-based mechanism.
  Evidence for the pathway: by sequence model
